An enzyme

[Reaction]
* butanal + CoA + NAD(P)+ = butanoyl-CoA + NAD(P)H + H+

[Reactions in KEGG]
* Butanal + CoA + NAD+ <=> Butanoyl-CoA + NADH + H+ (R01172)
* Butanal + CoA + NADP+ <=> Butanoyl-CoA + NADPH + H+ (R01173)

[Substrates]
* butanal; CoA; NAD+; NADP+

[Products]
* butanoyl-CoA; NADH; NADPH; H+

[Pathways]
* Butanoate metabolism (map00650)
* Metabolic pathways (map01100)

Name of this enzyme: butanal dehydrogenase
EC 1.2.1.57
Class: Oxidoreductases > Acting on the aldehyde or oxo group of donors > With NAD+ or NADP+ as acceptor
Systematic name: butanal:NAD(P)+ oxidoreductase (CoA-acylating)

[Comment]
* Also acts on acetaldehyde, but more slowly.

[History]
* EC 1.2.1.57 created 1992

[References]
* Palosaari NR and Rogers P. Purification and properties of the inducible coenzyme A-linked butyraldehyde dehydrogenase from Clostridium acetobutylicum. J Bacteriol 170:2971-6 (1988) PMID:3384801
